BH3 interacting domain death agonist
KEGG ortholog K04726
Symbol: BID

[Pathways]
Platinum drug resistance (map01524)
Sphingolipid signaling pathway (map04071)
p53 signaling pathway (map04115)
Apoptosis (map04210)
Apoptosis - multiple species (map04215)
Necroptosis (map04217)
Natural killer cell mediated cytotoxicity (map04650)
Non-alcoholic fatty liver disease (map04932)
Alzheimer disease (map05010)
Amyotrophic lateral sclerosis (map05014)
Pathways of neurodegeneration - multiple diseases (map05022)
Tuberculosis (map05152)
Hepatitis C (map05160)
Hepatitis B (map05161)
Measles (map05162)
Human cytomegalovirus infection (map05163)
Influenza A (map05164)
Kaposi sarcoma-associated herpesvirus infection (map05167)
Herpes simplex virus 1 infection (map05168)
Epstein-Barr virus infection (map05169)
Human immunodeficiency virus 1 infection (map05170)
Pathways in cancer (map05200)
Viral myocarditis (map05416)
Lipid and atherosclerosis (map05417)

[Genes in model organisms]
Homo sapiens (human): BID
Mus musculus (house mouse): Bid
Rattus norvegicus (rat): Bid
Danio rerio (zebrafish): bida

[References]
Footz TK et al. The gene for death agonist BID maps to the region of human 22q11.2 duplicated in cat eye syndrome chromosomes and to mouse chromosome 6. Genomics 51:472-5 (1998) PMID:9721221
